Reactions and enzymes of one metabolic pathway
- macrocin O-methyltransferase (EC 2.1.1.101): S-adenosyl-L-methionine + macrocin = S-adenosyl-L-homocysteine + tylosin
   note: macrocin-O-methyltransferase,TylF; natural substrates
   ids: KEGG R02858; MetaCyc MACROCIN-O-METHYLTRANSFERASE-RXN; BRENDA BR43860
- demethylmacrocin O-methyltransferase (EC 2.1.1.102): S-adenosyl-L-methionine + demethylmacrocin = S-adenosyl-L-homocysteine + macrocin
   note: demethylmacrocin-O-methyltransferase,TylE; natural substrates
   ids: KEGG R02859; MetaCyc DEMETHYLMACROCIN-O-METHYLTRANSFERASE-RXN; BRENDA BR43861
- 20-oxo-5-O-mycaminosyltylactone 23-monooxygenase (EC 1.14.15.34): 20-oxo-5-O-beta-mycaminosyltylactone + 2 reduced ferredoxin [iron-sulfur] cluster + 2 H+ + O2 = 5-O-beta-mycaminosyltylonolide + 2 oxidized ferredoxin [iron-sulfur] cluster + H2O
   note: natural substrates, generic, protein
   ids: MetaCyc RXN-15060; BRENDA BR50923
-  (EC 1.14.15): 20-hydroxy-5-O-mycaminosyltylactone + dioxygen + reduced ferredoxin [iron-sulfur] cluster + H+ = 20-oxo-5-O-beta-mycaminosyltylactone + oxidized ferredoxin [iron-sulfur] cluster + H2O
   note: natural substrates, generic, protein
   ids: MetaCyc RXN-15061
-  (EC 1.14.15): 5-O-beta-mycaminosyltylactone + dioxygen + reduced ferredoxin [iron-sulfur] cluster + H+ = 20-hydroxy-5-O-mycaminosyltylactone + H2O + oxidized ferredoxin [iron-sulfur] cluster
   note: natural substrates, generic, protein
   ids: MetaCyc RXN-15062
- tylactone mycaminosyltransferase (EC 2.4.1.316): tylactone + dTDP-alpha-D-mycaminose = dTDP + 5-O-beta-D-mycaminosyltylactone
   note: natural substrates
   ids: KEGG R06450; MetaCyc RXN-15063; BRENDA BR50949
- O-mycaminosyltylonolide 6-deoxyallosyltransferase (EC 2.4.1.317): 5-O-beta-D-mycaminosyltylonolide + dTDP-6-deoxy-alpha-D-allose = dTDP + demethyllactenocin
   note: natural substrates
   ids: KEGG R06451; MetaCyc RXN-15059; BRENDA BR50950
- demethyllactenocin mycarosyltransferase (EC 2.4.1.318): dTDP-beta-L-mycarose + demethyllactenocin = dTDP + demethylmacrocin
   note: natural substrates
   ids: KEGG R06452; MetaCyc RXN-15058; BRENDA BR50951
-  (EC 2.3.1); no enzyme assigned: 5 Methylmalonyl-CoA + 2 Malonyl-CoA + (2S)-Ethylmalonyl-CoA + 7 NADPH + 7 H+ <=> 8 CoA + Tylactone + 8 CO2 + 3 H2O + 7 NADP+
   note: tylactone synthase,TylG1-5; natural substrates
   ids: KEGG R06448; MetaCyc RXN-15064
Gene names in square brackets are Swiss-Prot proteins with that EC number.

Pathway: tylosin biosynthesis (MetaCyc pathway; reactions matched in BKMS-react)